MNXR117646: reaction in the MetaNetX namespace

Reaction: an [L-cysteine desulfurase]-S-sulfanyl-L-cysteine + an unsulfurated [sulfur carrier] = an [L-cysteine desulfurase]-L-cysteine + a sulfurated [sulfur carrier]
Not balanced or not checked.
Compounds:
- an [L-cysteine desulfurase]-S-sulfanyl-L-cysteine (MNXM146527; metacycM:L-Cysteine-Desulfurase-persulfide), C3H5NOS2*2, charge 0, SMILES [*]N[C@@H](CSS)C([*])=O
- an unsulfurated [sulfur carrier] (MNXM96151; metacycM:Unsulfurated-Sulfur-Acceptors), H4*, charge 0, SMILES [H][*]([H])([H])[H]
- an [L-cysteine desulfurase]-L-cysteine (MNXM146528; metacycM:Cysteine-Desulfurase-L-cysteine), C3H5NOS*2, charge 0, SMILES [*]N[C@@H](CS)C([*])=O
- a sulfurated [sulfur carrier] (MNXM162398; metacycM:Sulfurated-Sulfur-Acceptors), H4S*, charge 0, SMILES [H]S[*]([H])([H])[H]

The same reaction in each source database:
- MetaCyc RXN-12587: an [L-cysteine desulfurase]-S-sulfanyl-L-cysteine + an unsulfurated [sulfur carrier] <=> an [L-cysteine desulfurase]-L-cysteine + a sulfurated [sulfur carrier]
